MNXR105653: Y+LAT2 Utilized transport

Reaction: Na(+) (MNXM27) [side 1] + L-serine (MNXM737787) [side 1] + L-tyrosine (MNXM76) [side 2] = Na(+) (MNXM27) [side 2] + L-serine (MNXM737787) [side 2] + L-tyrosine (MNXM76) [side 1]
Mass and charge balanced. Transport between compartments.
Compounds:
- Na(+) (MNXM27; chebi:29101), Na, charge 1, SMILES [Na+]
- L-serine (MNXM737787; chebi:33384), C3H7NO3, charge 0, SMILES [NH3+][C@@H](CO)C(=O)[O-]
- L-tyrosine (MNXM76; chebi:58315), C9H11NO3, charge 0, SMILES [NH3+][C@@H](CC1=CC=C(O)C=C1)C(=O)[O-]

The same reaction in each source database:
- BiGG r1723 (Y+LAT2 Utilized transport): Sodium [cytosol] + L-Serine [cytosol] + L-Tyrosine [extracellular] = L-Tyrosine [cytosol] + Sodium [extracellular] + L-Serine [extracellular]
- VMH r1723: Sodium [extracellular] + L-serine [extracellular] + L-tyrosine [cytosol] => Sodium [cytosol] + L-serine [cytosol] + L-tyrosine [extracellular]
